PPFIBP2: innate immunity interactions
Curated in InnateDB. Organism: Homo sapiens.

- APP physically associates with PPFIBP2 (physical association). protein array, PMID 21832049